Organism: Homo sapiens

Steps, following the curated links (steps without a link are placed after those that make their inputs):

Step 1: Retinoic acid activates HOXA1 chromatin
Inputs: NCOA3 + RNA Polymerase II holoenzyme complex (generic) + MLL3,4 complex + RARA,G:RXRA at HOXA1 bivalent chromatin + atRA + EP300
Outputs: NCOR1 + PRC2 (EZH2) Core + HDAC3 + AJUBA + atRA:RARA,G:RXRA at active HOXA1 chromatin
Takes place in: nucleoplasm
Enzyme or catalyst: MLL3,4 complex, histone H3K27me2/H3K27me3 demethylase activity (active unit: KDM6A) (EC 1.14.11.68)
As inferred from mouse embryos and cell lines, retinoic acid binds the RARA or RARG receptor in a RAR:RXR dimer bound to the 3' region of HOXA1. Ligand binding by retinoic acid receptors causes dismissal of corepressors such as NCOR1 (Klein et al. 2000), recruitment of coactivators such as NCOA3, and alteration of chromatin at the HOXA1 gene to an active conformation. Similar activation of HOXA1 is also observed in vitro in human breast cancer cells (Chariot et al. 1995). In mouse and Xenopus Hoxa1 acts in a feedback loop to maintain retinoic acid synthesis by directly binding and activating the promoter of the Raldh2 gene.
In addition to recruiting transcription coactivators, retinoic acid also appears to affect histone modifications and DNA methylation. In human embryonal carcinoma cells, KDM6A (UTX) binds the HOXA1 gene upon retinoic acid treatment and demethylates trimethylated lysine-27 of histone H3 (H3K27me3) (Lee et al. 2007). Reduced H3K27me3 is also observed at HOXA1 in lung fibroblasts (Lan et al. 2007). Experiments with mouse embryos lacking Kdm6a and Kdm6b indicate other factors also participate in demethylation of H3K27me3 (Shpargel et al. 2014). Polycomb repressive complex 2 (PRC2), which binds H3K27me3, is also lost during activation by retinoic acid (inferred from mouse cells and also observed in human embryonal carcinoma cells, Lee et al. 2007, Sessa et al. 2007). KDM6A forms complexes with the histone methyltransferases KMT2C,D (MLL2,3) (Lee et al. 2007) which may participate in methylating histone H3 at lysine-4 (H3K4me3), an activating chromatin modification. At the 3' end of the HOXA cluster 5-methylcytosine in CG-rich regions is converted to 5-hydroxymethylcytosine by TET2 during retinoic acid induced differentiation of embryonal carcinoma cells (Bocker et al. 2012). During retinoic acid activation of HOXA genes in human monocytic leukemia cells the HOXA cluster is unfolded and its chromosomal domain is repositioned within the nucleus (Rousseau et al. 2014). Similar large-scale rearrangements may occur during embryogenesis.
In mouse embryos, expression of Hoxa1 occurs in the neural tube, adjacent mesenchyme, paraxial mesoderm, somites, and gut epithelium from rhombomere 4 to the caudal-most region of the embryo. (Rhombomeres are transiently formed segments in the neural tube that will eventually form the hindbrain.)
Where:
  RNA Polymerase II holoenzyme complex (generic) = complex of POLR2J, POLR2G, POLR2H, POLR2E, POLR2L, POLR2B, POLR2K, POLR2I, POLR2D, POLR2A, POLR2C, POLR2F
  MLL3,4 complex = any of MLL3-ASCOM, MLL4-ASCOM
  MLL3-ASCOM = complex of KDM6A, PAXIP1:PAGR1, MLL3 complex, NCOA6
  PAXIP1:PAGR1 = complex of PAGR1, PAXIP1
  MLL3 complex = complex of KMT2C, WRAD complex
  WRAD complex = complex of ASH2L, RBBP5, DPY30, WDR5
  MLL4-ASCOM = complex of KDM6A, MLL4 complex, PAXIP1:PAGR1, NCOA6
  MLL4 complex = complex of KMT2D, WRAD complex
  RARA,G:RXRA at HOXA1 bivalent chromatin = complex of NCOR1, PRC2 (EZH2) Core, HOXA1 gene, Bivalent Nucleosome (H3K27me3, H3K4me3), HDAC3, RARA,G:RXRA, AJUBA
  PRC2 (EZH2) Core = complex of EED, EZH2, RBBP4,7, SUZ12
  RBBP4,7 = any of RBBP4, RBBP7
  Bivalent Nucleosome (H3K27me3, H3K4me3) = complex of 2 HIST1H4 (H4C1), 2 Histone H2B, 2 Histone H2A, Histone H3 (H3K4me3), Histone H3 (H3K27me3)
  Histone H2B = any of HIST1H2BK, HIST3H2BB, HIST1H2BA (H2BC1), HIST1H2BC (H2BC4), HIST1H2BD (H2BC5), HIST1H2BL, HIST1H2BN, HIST1H2BM, HIST1H2BB (H2BC3), HIST1H2BH (H2BC9), HIST1H2BO, HIST2H2BE, HIST1H2BJ, H2BFS (H2BC12L)
  Histone H2A = any of Histone H2A-Bbd (H2AB1), HIST1H2AB (H2AC4), HIST1H2AJ, HIST1H2AD (H2AC7), HIST1H2AC (H2AC6), HIST2H2AA3, HIST2H2AC, H2AFJ (H2AJ), H2AFV (H2AZ2), H2AFX (H2AX)
  Histone H3 (H3K4me3) = any of Me3K5-H3F3A (H3-3A), Me3K5-HIST1H3A (H3C1), Me3K5-HIST2H3A (H3C15)
  Me3K5-H3F3A (H3-3A): with N6,N6,N6-trimethyl-L-lysine at 5
  Me3K5-HIST1H3A (H3C1): with N6,N6,N6-trimethyl-L-lysine at 5
  Me3K5-HIST2H3A (H3C15): with N6,N6,N6-trimethyl-L-lysine at 5
  Histone H3 (H3K27me3) = any of Me3K28-HIST2H3A (H3C15), Me3K-28-H3F3A (H3-3A), H3K27Me3 (H3C1)
  Me3K28-HIST2H3A (H3C15): with N6,N6,N6-trimethyl-L-lysine at 28
  Me3K-28-H3F3A (H3-3A): with N6,N6,N6-trimethyl-L-lysine at 28
  H3K27Me3 (H3C1): with N6,N6,N6-trimethyl-L-lysine at 28
  RARA,G:RXRA = complex of RARA,RARG, RXRA
  RARA,RARG = any of RARA, RARG
  atRA = all-trans-retinoic acid
  atRA:RARA,G:RXRA at active HOXA1 chromatin = complex of NCOA3, RNA Polymerase II holoenzyme complex (generic), MLL3,4 complex, HOXA1 gene, Nucleosome with H3K4me3, RXRA:RARA,G:atRA, EP300
  Nucleosome with H3K4me3 = complex of 2 HIST1H4 (H4C1), 2 Histone H2B, 2 Histone H2A, 2 Histone H3 (H3K4me3)
  RXRA:RARA,G:atRA = complex of RARA,G:atRA, RXRA
  RARA,G:atRA = complex of RARA,RARG, atRA
References, PMID: 22569366, 17761849, 24174538, 25101834, 10777502, 17851529, 7488013, 17185360
Followed by: step 2

Step 2: HOXA1 gene is transcribed
Inputs: HOXA1 gene [nucleoplasm]
Outputs: HOXA1 mRNA [cytosol]
Activated by: CCR4:NIF-1 [nucleoplasm] | RQCD1 (CNOT9) [nucleoplasm] | atRA:RARA,G:RXRA at active HOXA1 chromatin [nucleoplasm] (active unit: RXRA:RARA,G:atRA, MLL3,4 complex, RNA Polymerase II holoenzyme complex (generic), EP300, NCOA3)
After activation by retinoic acid, the HOXA1 gene is transcribed to yield mRNA (inferred from mouse embryos, also demonstrated in human cancer cells, Chariot et al. 1995, Xu et al. 2014). The mRNA is a target of the microRNAs miR-10a in megakaryocytes (Garzon et al. 2006), miR210 in tumors (Huang et al. 2009), let-7c in non-small cell lung cancer cells (Zhan et al. 2013), miR-99 in epithelial cells (Chen et al. 2013), and miR-100 in tumor cells (Chen et al. 2014), however it is unknown if these play a role in embryogenesis. Opposite strand intergenic transcripts are also observed in adult tissues and placenta (Sessa et al. 2007).
In mouse embryos, expression of Hoxa1 occurs in the neural tube, adjacent mesenchyme, paraxial mesoderm, somites, and gut epithelium from rhombomere 4 to the caudal-most region of the embryo. (Rhombomeres are transiently formed segments in the neural tube that will eventually form the hindbrain.)
CNOT6 (CCR4) and ZNF335 (NIF-1) directly associate and indirectly enhance the transcription of HOXA1 produced by activation by retinoic acid (Garapaty et al. 2008)
Regulation of HOXA1 by retinoic acid is inferred from mouse embryos (Frasch et al. 1995, Dupe et al. 1997, Paschaki et al. 2013) and cell lines (Langston and Gudas 1992, Langston et al. 1997, Gillespie and Gudas 2007).
RQCD1 (RCD1) enhances transcription of the HOXA1 in response to activation by retinoic acid (Garapaty et al. 2008).
Where:
  CCR4:NIF-1 = complex of CNOT6, ZNF335
References, PMID: 24586203, 19115252, 25135475, 24312487, 19782034, 23534758, 7488013, 17185360, 16549775
Followed by: step 3

Step 3: HOXA1 mRNA is translated
Inputs: HOXA1 mRNA [cytosol]
Outputs: HOXA1 [nucleoplasm]
The HOXA1 mRNA is translated to yield HOXA1 protein (Chen et al. 2013, Chen et al. 2014). MicroRNAs miR-10a (Garzon et al. 2006), let-7c (Zhan et al. 2013), miR-99 (Chen et al. 2013) and miR-100 (Chen et al. 2014) negatively regulate translation in adult cells, however their roles in embryonic cells are unknown.
References, PMID: 24586203, 24312487, 23534758, 16549775

Step 4: Retinoic acid activates HOXB1 chromatin
Inputs: NCOA3 + RNA Polymerase II holoenzyme complex (generic) + MLL3,4 complex + RARA,G:RXRA at HOXB1 bivalent chromatin + atRA + EP300
Outputs: NCOR1 + PRC2 (EZH2) Core + atRA:RARA,G:RXRA at active HOXB1 chromatin
Takes place in: nucleoplasm
Activated by: HOXA1
As inferred from mouse embryos and cell lines, retinoic acid binds receptors (RARA or RARG) at retinoic acid response elements (RAREs) located 3' to the HOXB1 gene, causing recruitment of coactivators such as NCOA3 and alteration of chromatin at the HOXB1 gene to an active conformation. Similar activation of the HOXB cluster by retinoic acid is observed in human embryonal carcinoma cells (Simeone et al. 1990). In human carcinoma cells and primary fibroblasts, KDM6A (UTX) binds the HOXB1 gene upon retinoic acid treatment (Agger et al. 2007, Lee et al. 2007) and may demethylate trimethylated lysine-27 of histone H3 (H3K27me3). Reduced H3K27me3 is also observed at HOXB1 in lung fibroblasts (Lan et al. 2007). Other demethylases may be redundant with KDM6A. Polycomb repressive complex 2 (PRC2), which binds H3K27me3, is also lost during activation (Lee et al. 2007). KDM6A forms complexes with the histone methyltransferase KMT2C,D (MLL2,3) which may participate in methylating histone H3 at lysine-4 (H3K4me3), an activating chromatin modification (Lee et al. 2007). After activation by retinoic acid HOXB1 maintains its own expression by binding elements in its own promoter and activating expression (Di Rocco et al. 1997).
In mouse embryos, Hoxb1 is expressed in mesoderm and neurectoderm of primitive streak stage embryos and then becomes restricted to rhombomeres of the hindbrain. Before rhombomere formation Hoxb1 is initially expressed in the region that becomes r3-7. After rhombomere formation Hoxb1 becomes restricted to r4 and is also observed in caudal mesoderm. Hoxb1 activates expression of Egr2 (Krox20), a transcription factor that subsequently activates Hoxa2, Hoxb2, and Hoxb3 and represses Hoxb1.
As inferred from mouse embryos, HOXA1 acts synergistically with retinoic acid to activate HOXB1 (Studer et al. 1998).
Where:
  RARA,G:RXRA at HOXB1 bivalent chromatin = complex of NCOR1, PRC2 (EZH2) Core, Bivalent Nucleosome (H3K27me3, H3K4me3), RARA,G:RXRA, HOXB1 gene
  atRA:RARA,G:RXRA at active HOXB1 chromatin = complex of NCOA3, RNA Polymerase II holoenzyme complex (generic), MLL3,4 complex, Nucleosome with H3K4me3, RXRA:RARA,G:atRA, HOXB1 gene, EP300
References, PMID: 17761849, 9218805, 1975088, 17713478, 17851529
Followed by: step 7, step 5

Step 5: HOXB1 gene is transcribed
Inputs: HOXB1 gene [nucleoplasm]
Outputs: HOXB1 mRNA [cytosol]
Activated by: atRA:RARA,G:RXRA at active HOXB1 chromatin [nucleoplasm] (active unit: RXRA:RARA,G:atRA, MLL3,4 complex, RNA Polymerase II holoenzyme complex (generic), EP300, NCOA3) | PIAS2 [nucleoplasm] | HOXB1:PBX1:PKNOX1 and MEIS1 at active HOXB1 chromatin [nucleoplasm] (active unit: HOXB1:PBX1:PREP1, RNA Polymerase II holoenzyme complex (generic), MEIS1)
Inhibitors (-): HOXB3 [nucleoplasm] | EGR2 [nucleoplasm]
After activation by retinoic acid, the HOXB1 gene is transcribed to yield mRNA (in embryos in Giampaolo et al. 1989, in human embryonal carcinoma cells in Simeone et al. 1990, Ogura and Evans 1995).
In mouse embryos, Hoxb1 is expressed in mesoderm and neurectoderm of primitive streak stage embryos and then becomes restricted to rhombomeres of the hindbrain. Before rhombomere formation Hoxb1 is initially expressed in the region that becomes r3-7. After rhombomere formation Hoxb1 becomes restricted to r4 and is also observed in caudal mesoderm.
In mouse embryos (PIASxbeta) PIAS2 activates expression of Hoxb1 (Garcia-Dominguez et al. 2006).
In mouse embryonal carcinoma cells and embryos Hoxb3 binds the Hoxb1 gene and negatively regulates transcription (Wong et al. 2011).
In mouse embryos PIASxbeta (PIAS2) activates Hoxb1 expression and Egr2 (Krox20) interferes with this activation (Garcia-Dominguez et al. 2006).
Where:
  HOXB1:PBX1:PKNOX1 and MEIS1 at active HOXB1 chromatin = complex of RNA Polymerase II holoenzyme complex (generic), Nucleosome with H3K4me3, MEIS1, HOXB1 gene, HOXB1:PBX1:PREP1
  HOXB1:PBX1:PREP1 = complex of HOXB1, PKNOX1, PBX1
References, PMID: 2570724, 1975088, 7831296
Followed by: step 6

Step 6: HOXB1 mRNA is translated
Inputs: HOXB1 mRNA [cytosol]
Outputs: HOXB1 [nucleoplasm]
The HOXB1 mRNA is translated to yield HOXB1 protein. The HOXB1 mRNA is a target of miR-10a (Weiss et al. 2009) and miR-196 (Yekta et al. 2008).
References, PMID: 18781158, 19747919
Followed by: step 18, step 23, step 12

Step 7: HOXB1 maintains activation of HOXB1 chromatin
Inputs: HOXB1 + MEIS1 + PBX1:PREP1 + atRA:RARA,G:RXRA at active HOXB1 chromatin
Outputs: HOXB1:PBX1:PKNOX1 and MEIS1 at active HOXB1 chromatin
Takes place in: nucleoplasm
As inferred from mouse embryos and embryonal carcinoma cells, HOXB1 binds with the PBX1:PKNOX1 (PBX1:PREP1) heterodimer (Berthelsen et al. 1998) and MEIS1at the promoter of the HOXB1 gene to maintain expression after initial activation of HOXB1 by retinoic acid signaling. Binding of SOX:OCT heterodimers to the mouse HOXB1 promoter also appear to positively regulate HOXB1 transcription.
Where:
  PBX1:PREP1 = complex of PKNOX1, PBX1
References, PMID: 9482740

Step 8: HOXB2 chromatin is activated
Inputs: MLL3,4 complex + HOXB2 bivalent chromatin
Outputs: PRC2 (EZH2) Core + HOXB2 active chromatin
Takes place in: nucleoplasm
Activated by: atRA
During activation of HOXB1 by retinoic acid in human embryonal carcinoma cells, methylation at lysine-27 of histone H3 (H3K27me3) is lost and methylation at lysine-4 (H3K4me3) is gained (Lan et al. 2007, Lee et al. 2007). The histone demethylase KDM6A (UTX) binds HOXB2 chromatin and may demethylate H3K27me3 (Lee et al. 2007). Other factors may also participate in demethylation. Loss of H3K27me3 is associated with loss of polycomb repressive complex 2 (PRC2) (Lan et al. 2007, Lee et al. 2007). KDM6A forms complexes with the histone methyltransferases KMT2C,D (MLL2,3) which may participate in methylating H3K4 (Lee et al. 2007). The activation of HOXB1 chromatin may be produced by euchromatin spreading from distant 3' retinoic acid response elements.
Where:
  HOXB2 bivalent chromatin = complex of PRC2 (EZH2) Core, Bivalent Nucleosome (H3K27me3, H3K4me3), HOXB2 gene
  HOXB2 active chromatin = complex of MLL3,4 complex, Nucleosome with H3K4me3, HOXB2 gene
References, PMID: 17761849, 17851529
Followed by: step 9, step 12

Step 9: EGR2 (KROX20) activates HOXB2 expression
Inputs: RNA Polymerase II holoenzyme complex (generic) + EGR2 + MLL3,4 complex + HOXB2 active chromatin
Outputs: EGR2 at active HOXB2 chromatin
Takes place in: nucleoplasm
As inferrred from mouse embryos, EGR2 (KROX20) binds three sites in the 5' region of the HOXB2 gene and activates expression in rhombomere 3 (r3) and r5. HOXB1 activates HOXB2 in r4 and expression is also observed in r6 and r7.
Where:
  EGR2 at active HOXB2 chromatin = complex of RNA Polymerase II holoenzyme complex (generic), EGR2, MLL3,4 complex, Nucleosome with H3K4me3, HOXB2 gene
Followed by: step 10

Step 10: HOXB2 gene is transcribed
Inputs: HOXB2 gene [nucleoplasm]
Outputs: HOXB2 mRNA [cytosol]
Activated by: HOXB1:PBX1:MEIS1,PREP1 at active HOXB2 chromatin [nucleoplasm] (active unit: HOXB1:PBX1:MEIS1,PKNOX1, MLL3,4 complex, RNA Polymerase II holoenzyme complex (generic)) | EGR2 at active HOXB2 chromatin [nucleoplasm] (active unit: EGR2, MLL3,4 complex, RNA Polymerase II holoenzyme complex (generic))
The HOXB2 gene is transcribed to yield mRNA (in embryos in Giampaolo et al. 1989, in carcinoma cells in Simeone et al. 1990). In mouse embryos Hoxb2 mRNA is observed in rhombomere 3 and caudally in the neural tube and mesoderm derivatives such as lung.
Where:
  HOXB1:PBX1:MEIS1,PREP1 at active HOXB2 chromatin = complex of RNA Polymerase II holoenzyme complex (generic), MLL3,4 complex, HOXB1:PBX1:MEIS1,PKNOX1, Nucleosome with H3K4me3, HOXB2 gene
  HOXB1:PBX1:MEIS1,PKNOX1 = complex of HOXB1, PBX1, MEIS1,PKNOX1
  MEIS1,PKNOX1 = any of MEIS1, PKNOX1
References, PMID: 2570724, 1975088
Followed by: step 11

Step 11: HOXB2 mRNA is translated
Inputs: HOXB2 mRNA [cytosol]
Outputs: HOXB2 [nucleoplasm]
The HOXB2 mRNA is translated to yield HOXB2 protein (Sengupta et al. 1994, Segara et al. 2005, Zhai et al. 2005).
References, PMID: 15867264, 16079151, 7906964

Step 12: HOXB1 activates HOXB2 expression
Inputs: RNA Polymerase II holoenzyme complex (generic) + HOXB1 + HOXB2 active chromatin + PBX1:PKNOX1,MEIS1
Outputs: HOXB1:PBX1:MEIS1,PREP1 at active HOXB2 chromatin
Takes place in: nucleoplasm
As inferred from mouse embryos, HOXB1 in a trimeric complex with PBX1 and MEIS1 or PKNOX1 (PREP1) binds an enhancer located 5' to the HOXB2 gene and activates expression of HOXB2 in rhombomere 4 (r4). EGR2 (KROX20) activates HOXB2 in r3 and r5 and expression is also observed in r6 and r7.
Where:
  PBX1:PKNOX1,MEIS1 = complex of PBX1, MEIS1,PKNOX1

Step 13: HOXB3 chromatin is activated
Inputs: HOXB3 bivalent chromatin + MLL3,4 complex
Outputs: PRC2 (EZH2) Core + HOXB3 active chromatin
Takes place in: nucleoplasm
During activation of HOXB3 by retimoic acid in fibroblasts (Lan et al. 2007) and embryonal carcinoma cells (Lee et al. 2007) chromatin at HOXB3 loses methylation at lysine-27 of histone H3 (H3K27me3), loses PRC2, and gains methylation at H3K4. The demethylase KDM6A (UTX) binds HOXB3 chromatin during activation (Lan et al. 2007, Lee et al. 2007) and may participate in demethylating H3K27me3. KDM6A forms complexes with the histone methyltransferases KMT2C,D (MLL2,3) which may participate in methylating H3K4 (Lee et al. 2007)
Where:
  HOXB3 bivalent chromatin = complex of PRC2 (EZH2) Core, HOXB3 gene, Bivalent Nucleosome (H3K27me3, H3K4me3)
  HOXB3 active chromatin = complex of MLL3,4 complex, Nucleosome with H3K4me3, HOXB3 gene
References, PMID: 17761849, 17851529

Step 14: MAFB:JUN and EGR2 activate HOXB3 expression
Inputs: JUN + MAFB + EGR2 + HOXB3 active chromatin
Outputs: MAFB:JUN and EGR2 at active HOXB3 chromatin
Takes place in: nucleoplasm
As inferred from mouse embryos, the MAFB:JUN (KREISLER:JUN) heterodimer binds the rhombomere 5 (r5) enhancer located 5' to the P1 promoter of the HOXB3 gene and activates expression in r5. EGR2 (KROX20) also binds the r5 enhancer is required to activate the HOXB3 gene in r5. After initial activation HOXB3 is hypothesized to maintain its own expression. HOXB3 is expressed most strongly in r5 and more weakly in caudal rhombomeres r6 and r7.
Where:
  MAFB:JUN and EGR2 at active HOXB3 chromatin = complex of RNA Polymerase II holoenzyme complex (generic), EGR2, MLL3,4 complex, Nucleosome with H3K4me3, HOXB3 gene, MAFB:JUN
  MAFB:JUN = complex of JUN, MAFB
Followed by: step 15

Step 15: HOXB3 gene is transcribed
Inputs: HOXB3 gene [nucleoplasm]
Outputs: HOXB3 mRNA [cytosol]
Activated by: MAFB:JUN and EGR2 at active HOXB3 chromatin [nucleoplasm] (active unit: EGR2, MAFB:JUN, MLL3,4 complex, RNA Polymerase II holoenzyme complex (generic))
The HOXB3 gene is transcribed to yield mRNA (in embryos in Giampaolo et al. 1989, in carcinoma cells in Simeone et al. 1990). The HOXB3 mRNA is a target of the microRNAs miR-7 and miR-218 in breast cancer cells (Li et al. 2012) and miR-10A (Weiss et al. 2009). In mouse embryos Hoxb3 mRNA is observed strongly in rhombomere 5 and more weakly in rhombomeres 6 and 7 of the hindbrain. Hoxb3 mRNA is also observed in mesodermal derivatives including lung, stomach, pancreas, and metanephros, and in neural crest derivatives.
References, PMID: 2570724, 22705304, 1975088, 19747919
Followed by: step 16

Step 16: HOXB3 mRNA is translated
Inputs: HOXB3 mRNA [cytosol]
Outputs: HOXB3 [nucleoplasm]
HOXB3 mRNA is translated to yield HOXB3 protein (Palakurthy et al. 2009, Li et al. 2012, Chen et al. 2013). Translation is repressed by the microRNAs miR-7 and miR-218 (Li et al. 2012) and miR-10A (Weiss et al. 2009).
References, PMID: 22705304, 19854132, 23219899, 19747919

Step 17: HOXA2 chromatin is activated
Inputs: MLL3,4 complex + HOXA2 bivalent chromatin
Outputs: PRC2 (EZH2) Core + HOXA2 active chromatin
Takes place in: nucleoplasm
Activated by: atRA
In human cell lines and tissues activation of HOXA2 chromatin by retinoic acid occurs through loss of methylation at lysine-27 of histone H3 (H3K27), dissociation of polycomb repressive complexes, and gain of methylation at H3K4 (Lee et al. 2007 Supplementary, Sakamoto et al. 2007, Sessa et al. 2007). The change in chromatin may be produced by euchromatin spreading from distant 3' retinoic acid response elements. DNA methylation and MBD1 also appear to play a role in maintaining repression at HOXA2 in HeLa cells (Sakamoto et al. 2007). The histone demethylase KDM6A binds HOXA2 (Lee et al. 2007 Supplementary) and may participate in removing H3K27 methylation. KDM6A associates with histone methyltransferases KMT2C,D (MLL2,3) which may participate in methylating H3K4 in embryonal carcinoma cells (Lee et al. 2007, also observed at other HOXA genes in Lan et al. 2007). The conformation of the entire HOXA cluster in the nucleus changes during differentiation of a myeloid leukemia cell line and the conformation changes correlate with gene activity, H3K27me2,3 occurence, and proximity to CTCF binding sites (Rousseau et al. 2014, see also Lonfat and Duboule 2015).
Where:
  HOXA2 bivalent chromatin = complex of PRC2 (EZH2) Core, Bivalent Nucleosome (H3K27me3, H3K4me3), HOXA2 gene
  HOXA2 active chromatin = complex of MLL3,4 complex, Nucleosome with H3K4me3, HOXA2 gene
References, PMID: 17761849, 24174538, 17185360, 17428788, 25913784
Followed by: step 18, step 19

Step 18: HOXB1 activates HOXA2 expression
Inputs: RNA Polymerase II holoenzyme complex (generic) + HOXB1 + PBX1:PREP1 + HOXA2 active chromatin
Outputs: HOXB1:PBX1:PREP1 at active HOXA2 chromatin
Takes place in: nucleoplasm
As inferred from mouse homologs, HOXA2 expression is driven by HOXB1 in rhombomere 4 (r4) and EGR2 (KROX20) in r3 and r5. HOXB1 together with PBX and PREP/MEIS cofactors bind an element in the intron of HOXA2. (HOXA2 is the only HOX gene active in r2. An unknown activator, possibly a transcription factor of the SOX family, may be involved in expression in r2.)
Where:
  HOXB1:PBX1:PREP1 at active HOXA2 chromatin = complex of RNA Polymerase II holoenzyme complex (generic), MLL3,4 complex, Nucleosome with H3K4me3, HOXA2 gene, HOXB1:PBX1:PREP1
Followed by: step 20

Step 19: EGR2 (KROX20) activates HOXA2 expression
Inputs: RNA Polymerase II holoenzyme complex (generic) + EGR2 + HOXA2 active chromatin
Outputs: EGR2 at active HOXA2 chromatin
Takes place in: nucleoplasm
As inferred from mouse embryos, HOXA2 expression is directly driven by EGR2 (KROX20) in rhombomeres 3 and 5 (r3, r5) of the hindbrain and by HOXB1 in r4. EGR2 binds sites in the 5' region of the HOXA2 gene. HOXB1 sets up the correct EGR2 expression domain in r3 and thereby indirectly regulates HOXA2 in this region. (HOXA2 is the only HOX gene active in r2. An unknown activator, possibly a transcription factor of the SOX family, may be involved in expression in r2.)
Where:
  EGR2 at active HOXA2 chromatin = complex of RNA Polymerase II holoenzyme complex (generic), EGR2, MLL3,4 complex, Nucleosome with H3K4me3, HOXA2 gene
Followed by: step 20

Step 20: HOXA2 gene is transcribed
Inputs: HOXA2 gene [nucleoplasm]
Outputs: HOXA2 mRNA [cytosol]
Activated by: HOXB1:PBX1:PREP1 at active HOXA2 chromatin [nucleoplasm] (active unit: HOXB1:PBX1:PREP1, MLL3,4 complex, RNA Polymerase II holoenzyme complex (generic)) | EGR2 at active HOXA2 chromatin [nucleoplasm] (active unit: MLL3,4 complex, RNA Polymerase II holoenzyme complex (generic), EGR2)
The HOXA2 is transcribed to yield mRNA (in carcinoma cells, Yates et al. 2010). In mouse embryos Hoxa2 mRNA is observed in rhombomere 2 and caudally through posterior hindbrain, spinal cord, larynx, lungs, vertebrae, sternum, and intestine. Hoxa2 mRNA is a target of microRNA miR-3960 in differentiating mouse osteoblasts.
References, PMID: 20085832
Followed by: step 21

Step 21: HOXA2 mRNA is translated
Inputs: HOXA2 mRNA [cytosol]
Outputs: HOXA2 [nucleoplasm]
HOXA2 mRNA is translated to yield HOXA2 protein. The microRNA miR-3960 represses translation of HOXA2 (inferred from mouse).
Leads on, in another pathway, to: HOXA2 binds ROBO2 gene promoter

Step 22: HOXA3 chromatin is activated
Inputs: MLL3,4 complex + HOXA3 bivalent chromatin
Outputs: HOXA3 active chromatin + PRC2 (EZH2) Core
Takes place in: nucleoplasm
In human fibroblasts (Lan et al. 2007) and human embryonic carcinoma cells (Lee et al. 2007, Sessa et al. 2007) treated with retinoic acid HOXA3 chromatin is activated by loss of methylation at lysine-27 of histone H3 (H3K27me3) and gain of H3K4me3. KDM6A (UTX) binds near HOXA3 (Lan et al. 2007, Lee et al. 2007) but does not appear to participate in the loss of H3K27me3. KDM6A forms complexes with the histone methyltransferases KMT2C,D (MLL2,3) which may participate in methylating H3K4 (Lee et al. 2007). Polycomb repressive complex 2 (PRC2), which binds H3K27me3, is also lost during activation of HOXA3 (Lan et al. 2007, Lee et al. 2007, Sessa et al. 2007). The change in chromatin at HOXA3 may result from euchromatin spreading from distant 3' retinoic acid response elements. The chromosomal conformation of the entire HOXA cluster changes during activation (Rousseau et al. 2014).
Where:
  HOXA3 bivalent chromatin = complex of CTCF, PRC2 (EZH2) Core, Bivalent Nucleosome (H3K27me3, H3K4me3), HOXA3 gene
  HOXA3 active chromatin = complex of MLL3,4 complex, Nucleosome with H3K4me3, HOXA3 gene
References, PMID: 17761849, 24174538, 25135475, 17851529, 17185360
Followed by: step 23

Step 23: MAFB (KREISLER) and HOXB1:PBX1:PKNOX1 (HOXB1:PBX1:PREP1) activate HOXA3 expression
Inputs: RNA Polymerase II holoenzyme complex (generic) + MAFB + HOXA3 active chromatin + HOXB1 + PBX1:PREP1
Outputs: MAFB, HOXB1:PBX1:PKNOX1 at active HOXA3 chromatin
Takes place in: nucleoplasm
As inferred from mouse embryos, the transcription factor MAFB (KREISLER, KMRL) initially activates the HOXA3 gene in rhombomere 5 (r5) and r6. Weaker expression is also observed in r7. HOXA3 autoregulates by binding and activating its own promoter.
Where:
  MAFB, HOXB1:PBX1:PKNOX1 at active HOXA3 chromatin = complex of RNA Polymerase II holoenzyme complex (generic), CTCF, MAFB, MLL3,4 complex, Nucleosome with H3K4me3, HOXA3 gene, HOXB1:PBX1:PREP1
Followed by: step 24

Step 24: HOXA3 gene is transcribed
Inputs: HOXA3 gene [nucleoplasm]
Outputs: HOXA3 mRNA [cytosol]
Activated by: MAFB, HOXB1:PBX1:PKNOX1 at active HOXA3 chromatin [nucleoplasm] (active unit: MLL3,4 complex, RNA Polymerase II holoenzyme complex (generic), CTCF, MAFB)
The HOXA3 gene is transcribed to yield mRNA (Han et al. 2007). In mouse embryos Hoxa3 mRNA is observed in rhombomere 5 and caudally through the central nervous system, ectoderm, and somitic mesoderm. HOXA3 mRNA is a target of the microRNA miR-10a (Han et al. 2007).
References, PMID: 17660710
Followed by: step 25

Step 25: HOXA3 mRNA is translated
Inputs: HOXA3 mRNA [cytosol]
Outputs: HOXA3 [nucleoplasm]
HOXA3 mRNA is translated to yield HOXA3 protein.

Step 26: HOXC4 chromatin is activated
Inputs: RNA Polymerase II holoenzyme complex (generic) + MLL3,4 complex + HOXC4 bivalent chromatin
Outputs: PRC2 (EZH2) Core + HOXC4 active chromatin
Takes place in: nucleoplasm
Enzyme or catalyst: MLL3,4 complex, histone H3K27me2/H3K27me3 demethylase activity (active unit: KDM6A) (EC 1.14.11.68)
As inferred from mouse embryos, HOXC4 is expressed at E12.5 caudal to rhombomere 7 (r7) and at the level of prevertebrae 4-5 and caudally. In carcinoma cells treated with retinoic acid (Lee et al. 2007) and primary fibroblasts (Lan et al. 2007) chromatin at HOXC4 loses methylation at lysine-27 of histone H3 (H3K27me3), loses polycomb repressive complex 2 (PRC2), and gains methylation at lysine-4 of histone H3 (H3K4me3). In embryonal carcinoma cells KDM6A (UTX) binds HOXC4 and participates in demethylating H3K27 at HOXC4 (Lee et al. 2007)
Where:
  HOXC4 bivalent chromatin = complex of PRC2 (EZH2) Core, HOXC4 gene, Bivalent Nucleosome (H3K27me3, H3K4me3)
  HOXC4 active chromatin = complex of RNA Polymerase II holoenzyme complex (generic), MLL3,4 complex, Nucleosome with H3K4me3, HOXC4 gene
References, PMID: 17761849, 17851529
Followed by: step 27

Step 27: HOXC4 gene is transcribed
Inputs: HOXC4 gene [nucleoplasm]
Outputs: HOXC4 mRNA [cytosol]
Activated by: HOXC4 active chromatin [nucleoplasm] (active unit: MLL3,4 complex, RNA Polymerase II holoenzyme complex (generic))
The HOXC4 gene is transcribed to yield mRNA. In mouse embryos Hoxc4 mRNA is observed caudal to rhombomere 7 in spinal column, prevertebrae, esophagus, metanephric kidney, lung, and trachea.
Followed by: step 28

Step 28: HOXC4 mRNA is translated
Inputs: HOXC4 mRNA [cytosol]
Outputs: HOXC4 [nucleoplasm]
HOXC4 mRNA is translated to yield HOXC4 protein.

Step 29: Retinoic acid activates HOXA4 chromatin
Inputs: RNA Polymerase II holoenzyme complex (generic) + NCOA3 + RARA,B:RXRA at HOXA4 bivalent chromatin + atRA + EP300
Outputs: NCOR1 + PRC2 (EZH2) Core + atRA:RARA,B:RXRA at active HOXA4 chromatin
Takes place in: nucleoplasm
As inferred from mouse embryos, retinoic acid initially activates expression of the HOXA4 gene in rhombomere 7 (r7) by binding RARB or RARA in dimeric RAR:RXR complexes located at retinoic acid response elements (RAREs) in the 5' flanking region of the HOXA4 promoter (also observed in human teratocarcinoma cells in Doerksen et al. 1996, Sessa et al. 2007), correlating dissociation of corepressors and recruitment of coactivators. In mouse embryos Hoxa4 itself maintains later expression in an autoregulatory loop.
In human fibroblasts (Lan et al. 2007) and teratocarcinoma cells (Sessa et al 2007) activation of HOXA4 chromatin is accompanied by loss of methylation at lysine-27 of histone H3 (H3K27me3) and gain of H3K4me3. The polycomb repressive complex 2 (PRC2), which binds H3K27me3, is also reduced at active HOXA4 chromatin (Lan et al. 2007, Sessa et al. 2007).
Where:
  RARA,B:RXRA at HOXA4 bivalent chromatin = complex of NCOR1, CTCF, PRC2 (EZH2) Core, RARA,B:RXRA, Bivalent Nucleosome (H3K27me3, H3K4me3), HOXA4 gene
  RARA,B:RXRA = complex of RXRA, RARA,RARB
  RARA,RARB = any of RARA, RARB
  atRA:RARA,B:RXRA at active HOXA4 chromatin = complex of NCOA3, RNA Polymerase II holoenzyme complex (generic), CTCF, RXRA:RARA,B:atRA, Nucleosome with H3K4me3, HOXA4 gene, EP300
  RXRA:RARA,B:atRA = complex of RARA,B:atRA, RXRA
  RARA,B:atRA = complex of RARA,RARB, atRA
References, PMID: 24174538, 25135475, 8759021, 17851529, 17185360
Followed by: step 30

Step 30: HOXA4 gene is transcribed
Inputs: HOXA4 gene [nucleoplasm]
Outputs: HOXA4 mRNA [cytosol]
Activated by: atRA:RARA,B:RXRA at active HOXA4 chromatin [nucleoplasm] (active unit: CTCF, EP300, RXRA:RARA,B:atRA, RNA Polymerase II holoenzyme complex (generic), NCOA3)
The HOXA4 gene is transcribed to yield mRNA (Doerksen et al. 1996). In mouse cells, microRNAs miR-196a-2, miR-196b, and miRNA miR-222 target Hoxa4 mRNA untranslated regions. In mouse embryos Hoxa4 mRNA is observed in rhombomere 7, mesoderm (including somites, lung, and kidney), rostral-dorsal stomach, rostral prececal gut, and large intestine.
References, PMID: 8759021
Followed by: step 31

Step 31: HOXA4 mRNA is translated
Inputs: HOXA4 mRNA [cytosol]
Outputs: HOXA4 [nucleoplasm]
The HOXA4 mRNA is translated to yield HOXA4 protein. In mouse cells the microRNAs miR-196a-2, miR-196b, and miR-222 repress expression of Hoxa4.

Step 32: Retinoic acid activates HOXD4 chromatin
Inputs: RNA Polymerase II holoenzyme complex (generic) + NCOA3 + MLL3,4 complex + RARA,B:RXRA at HOXD4 bivalent chromatin + CREBBP + PAX6 + EP300
Outputs: NCOR1 + PRC2 (EZH2) Core + atRA:RARA,B:RXRA at active HOXD4 chromatin + PCGF2
Takes place in: nucleoplasm
As inferred from mouse embryos, retinoic acid activates the HOXD4 gene in rhombomere 7 (r7) by binding RARB or RARA in RAR:RXR receptor dimers bound to a retinoic acid response element (RAREs) in the 5' flanking region of the gene. Ligand binding by retinoic acid receptors causes dismissal of corepressors such as NCOR1 and recruitment of coactivators such as NCOA3 (Klein et al. 2000). The response of HOXD4 to retinoic acid is also observed in human embryonal carcinoma cells (Moroni et al. 1993, Morrison et al. 1996, Morrison et al. 1997). PAX6 binds near the RARE and is required for maximal activation.
In human fibroblasts chromatin at HOXA genes is activated by loss of methylation at lysine-27 (H3K27me3), loss of Polycomb repressive complex 2 (PRC2), and gain of H3K4me3 (Lan et al. 2007). Similar changes occur at Hoxd4 in mouse embryos. The histone demethylase KDM6A (UTX) binds the HOXD4 gene in human lung fibroblasts and may participate in demethylating H3K27me3 (Lan et al. 2007). Other factors may also be involved in demethylation. KDM6A associates with the histone methyltransferases KMT2C,D (MLL2,3) which may participate in methylating H3K4 (Lee et al. 2007). As inferred from mouse homologs, PCGF2 (MEL18) dissociates from Hoxd4 during activation. After activation by retinoic acid, HOXD4 maintains its own expression by binding and activating its own promoter.
Where:
  RARA,B:RXRA at HOXD4 bivalent chromatin = complex of NCOR1, PRC2 (EZH2) Core, RARA,B:RXRA, HOXD4 gene, YY1, Bivalent Nucleosome (H3K27me3, H3K4me3), PCGF2
  atRA:RARA,B:RXRA at active HOXD4 chromatin = complex of NCOA3, RNA Polymerase II holoenzyme complex (generic), MLL3,4 complex, RXRA:RARA,B:atRA, Nucleosome with H3K4me3, HOXD4 gene, YY1, CREBBP, PAX6, EP300
References, PMID: 22879880, 8674428, 7908827, 10777502, 17851529, 9272954
Followed by: step 33

Step 33: HOXD4 gene is transcribed
Inputs: HOXD4 gene [nucleoplasm]
Outputs: HOXD4 mRNA [cytosol]
Activated by: atRA:RARA,B:RXRA at active HOXD4 chromatin [nucleoplasm] (active unit: MLL3,4 complex, RNA Polymerase II holoenzyme complex (generic), RXRA:RARA,B:atRA, CREBBP, EP300, NCOA3, PAX6, YY1)
The HOXD4 gene is transcribed to yield mRNA (Moroni et al. 1993, Morrison et al. 1996, Morrison et al. 1997). In mouse embryos Hoxd4 mRNA is observed in rhombomere 7 and caudally in spinal cord and prevertebrae. The HOXD4 promoter region is a target of the microRNA miR-10a, which causes repression of transcription (Tan et al. 2009).
References, PMID: 8674428, 7908827, 19232136, 9272954
Followed by: step 34

Step 34: HOXD4 mRNA is translated
Inputs: HOXD4 mRNA [cytosol]
Outputs: HOXD4 [nucleoplasm]
HOXD4 mRNA is translated to yield HOXD4 protein (Zappavigna et al. 1991).
References, PMID: 1756725

Step 35: HOXD1 chromatin is activated
Inputs: RNA Polymerase II holoenzyme complex (generic) + HOXD1 bivalent chromatin
Outputs: PRC2 (EZH2) Core + HOXD1 active chromatin
Takes place in: nucleoplasm
Activated by: atRA
As inferred from the Hoxd1 homolog in mouse embryos, HOXD1 is not expressed in hindbrain. In mouse, expression of Hoxd1 begins at E8.5 in caudal lateral mesoderm. At E9.5 to E11.5 Hoxd1 expression is observed in prosomeres p2 and p3 of the diencephalon, dermatomes, urogenital tubercle, and tail bud. Expression is inducible by retinoic acid in neuroblastoma cells, however it is unknown if the induction is direct or indirect (Manohar et al. 1996, Zha et al. 2012). Nerve Growth Factor induces Hoxd1 expression in nociceptors of mouse embryos. As inferred from human posterior HOXD genes in primary human fibroblasts (Lan et al. 2007), other anterior HOX genes, and mouse Hoxd1, the activation of HOXD1 chromatin may be associated with loss of methylation at lysine-27 of histone H3 (H3K27me3) loss of polycomb repressive complex 2 (PRC2), gain of histone acetylation, and gain of methylation at histone H3K4. Like other Hox gene clusters, the HoxD cluster in mouse changes position relative to other loci in the nucleus during activation.
Where:
  HOXD1 bivalent chromatin = complex of PRC2 (EZH2) Core, Bivalent Nucleosome (H3K27me3, H3K4me3), HOXD1 gene
  HOXD1 active chromatin = complex of RNA Polymerase II holoenzyme complex (generic), Nucleosome with H3K4me3, HOXD1 gene
References, PMID: 22879880, 17851529, 7501971
Followed by: step 36

Step 36: HOXD1 gene is transcribed
Inputs: HOXD1 gene [nucleoplasm]
Outputs: HOXD1 mRNA [cytosol]
Activated by: HOXD1 active chromatin [nucleoplasm] (active unit: RNA Polymerase II holoenzyme complex (generic))
The HOXD1 gene is transcribed to yield mRNA (Manohar et al. 1996, Zha et al. 2012). The Hoxd1 homologue in mouse is expressed in caudal lateral mesoderm, prosomeres p2 and p3, dermatomes, urogenital tract, gut endoderm, and tail bud.
References, PMID: 22879880, 7501971
Followed by: step 37

Step 37: HOXD1 mRNA is translated
Inputs: HOXD1 mRNA [cytosol]
Outputs: HOXD1 [nucleoplasm]
The HOXD1 mRNA is translated to yield HOXD1 protein.

Step 38: HOXD3 chromatin is activated
Inputs: RNA Polymerase II holoenzyme complex (generic) + HOXD3 bivalent chromatin
Outputs: PRC2 (EZH2) Core + HOXD3 active chromatin
Takes place in: nucleoplasm
Activated by: atRA
Retinoic acid induces expression of HOXD3 in neuroblastoma cells (Zha et al. 2012) and mouse embryos but it is unknown if the effect is direct or indirect. In mouse embryos the retinoid receptor Rarb is not responsible for the inducibility. As inferred from mouse embryos HOXD3 is expressed in rhombomeres 5, 6, and 7 (r5-7). As inferred from mouse Hoxd3, activation of HOXD3 chromatin is associated with loss of methylation at lysine-27 of histone H3 (H3K27), loss of PRC2, and gain of methylation at H3K4.
Where:
  HOXD3 bivalent chromatin = complex of PRC2 (EZH2) Core, Bivalent Nucleosome (H3K27me3, H3K4me3), HOXD3 gene
  HOXD3 active chromatin = complex of RNA Polymerase II holoenzyme complex (generic), Nucleosome with H3K4me3, HOXD3 gene
References, PMID: 22879880
Followed by: step 39

Step 39: HOXD3 gene is transcribed
Inputs: HOXD3 gene [nucleoplasm]
Outputs: HOXD3 mRNA [cytosol]
Activated by: HOXD3 active chromatin [nucleoplasm] (active unit: RNA Polymerase II holoenzyme complex (generic))
The HOXD3 gene is transcribed to yield mRNA (Zha et al. 2012). In mouse embryos Hoxd3 mRNA is observed in the neural tube with an anterior boundary at the junction of rhombomeres 4-5 and in the dorsal root ganglia, first cervical vertebra, thyroid gland, kidney tubules, esophagus, stomach, and intestines.
References, PMID: 22879880
Followed by: step 40

Step 40: HOXD3 mRNA is translated
Inputs: HOXD3 mRNA [cytosol]
Outputs: HOXD3 [nucleoplasm]
HOXD3 mRNA is translated to yield HOXD3 protein (Zha et al. 2012).
References, PMID: 22879880

Step 41: Retinoic acid activates HOXB4 chromatin
Inputs: NCOA3 + RNA Polymerase II holoenzyme complex (generic) + MLL3,4 complex + atRA + EP300 + RARA,B:RXRA at HOXB4 bivalent chromatin
Outputs: NCOR1 + PRC2 (EZH2) Core + atRA:RARA,B:RXRA at active HOXB4 chromatin
Takes place in: nucleoplasm
As inferred from mouse embryos, retinoic acid activates the HOXB4 gene in rhombomere 7 (r7) by binding retinoic acid receptor RARB (Folberg et al. 1999) and perhaps RARA in RAR:RXR dimers bound to retinoic acid response elements (RAREs) located in the 3' flanking region of the HOXB4 gene, causing dissociation of corepressors and recruitment of coactivators. HOXB4 maintains its own expression by binding and activating its own promoter.
In human fibroblasts activation of chromatin at the HOXB4 gene accompanied by loss of methylation of lysine-27 at histone H3 (H3K27me3, Lan et al. 2007). Based on observations from mouse embryonic stem cells, Polycomb repressive complex 2 (PRC2), which binds H3K27me3, is anticipated to be lost while methylation of H3K4 is gained, possibly through the action of the histone demethylase KDM6A (UTX) which, in human fibroblasts, binds HOXB4 (Lan et al. 2007). Other factors may be involved in demethylating H3K27me3. KDM6A can form complexes containing the histone methyltransferases KMT2C,D (MLL2,3) which may participate in methylating H3K4 (Lee et al. 2007).
Where:
  RARA,B:RXRA at HOXB4 bivalent chromatin = complex of NCOR1, PRC2 (EZH2) Core, RARA,B:RXRA, Bivalent Nucleosome (H3K27me3, H3K4me3), HOXB4 gene
  atRA:RARA,B:RXRA at active HOXB4 chromatin = complex of NCOA3, RNA Polymerase II holoenzyme complex (generic), MLL3,4 complex, RXRA:RARA,B:atRA, Nucleosome with H3K4me3, HOXB4 gene, EP300
References, PMID: 17761849, 17851529
Followed by: step 42

Step 42: HOXB4 gene is transcribed
Inputs: HOXB4 gene [nucleoplasm]
Outputs: HOXB4 mRNA [cytosol]
Activated by: atRA:RARA,B:RXRA at active HOXB4 chromatin [nucleoplasm] (active unit: RXRA:RARA,B:atRA, MLL3,4 complex, RNA Polymerase II holoenzyme complex (generic), EP300, NCOA3)
The HOXB4 gene is transcribed to yield mRNA (in embryos in Giampaolo et al. 1989, in carcinoma cells in Simeone et al. 1990). The microRNA miR-23a binds the 3' untranslated region of HOXB4 mRNA (Koller et al 2013). In mouse embryos Hoxb4 mRNA is observed in rhombomere 7, paraxial mesoderm of somite 7, and caudally.
References, PMID: 2570724, 1975088, 23630040
Followed by: step 43

Step 43: HOXB4 mRNA is translated
Inputs: HOXB4 mRNA [cytosol]
Outputs: HOXB4 [nucleoplasm]
HOXB4 mRNA is translated to yield HOXB4 protein. Protein expression is repressed by miR-23a (Koller et al. 2013).
References, PMID: 23630040
Leads on, in another pathway, to: Expression of LHX1 (LIM1) in the nephric duct

Participating genes (91): AJUBA, ASH2L, CNOT6, CNOT9, CREBBP, CTCF, DPY30, EED, EGR2, EP300, EZH2, H2AB1, H2AC14, H2AC18, H2AC20, H2AC4, H2AC6, H2AC7, H2AJ, H2AX, H2AZ2, H2BC1, H2BC11, H2BC12, H2BC12L, H2BC13, H2BC14, H2BC15, H2BC17, H2BC21, H2BC26, H2BC3, H2BC4, H2BC5, H2BC9, H3-3A, H3C1, H3C15, H4C1, HDAC3, HOXA1, HOXA2, HOXA3, HOXA4, HOXB1, HOXB2, HOXB3, HOXB4, HOXC4, HOXD1, HOXD3, HOXD4, JUN, KDM6A, KMT2C, KMT2D, MAFB, MEIS1, NCOA3, NCOA6, NCOR1, PAGR1, PAX6, PAXIP1, PBX1, PCGF2, PIAS2, PKNOX1, POLR2A, POLR2B, POLR2C, POLR2D, POLR2E, POLR2F, POLR2G, POLR2H, POLR2I, POLR2J, POLR2K, POLR2L, RARA, RARB, RARG, RBBP4, RBBP5, RBBP7, RXRA, SUZ12, WDR5, YY1, ZNF335

Pathway: Activation of anterior HOX genes in hindbrain development during early embryogenesis
Reactome R-HSA-5617472; GO: embryo development (GO:0009790)

Parent pathway: Activation of HOX genes during differentiation

In mammals, anterior Hox genes may be defined as paralog groups 1 to 4 (Natale et al. 2011), which are involved in development of the hindbrain through sequential expression in the rhombomeres, transient segments of the neural tube that form during development of the hindbrain (reviewed in Alexander et al. 2009, Soshnikova and Duboule 2009, Tumpel et al. 2009, Mallo et al. 2010, Andrey and Duboule 2014). Hox gene activation during mammalian development has been most thoroughly studied in mouse embryos and the results have been extended to human development by in vitro experiments with human embryonal carcinoma cells and human embryonic stem cells.
Expression of a typical anterior Hox gene has an anterior boundary located at the junction between two rhombomeres and continues caudally to regulate segmentation and segmental fate in ectoderm, mesoderm, and endoderm. Anterior boundaries of expression of successive Hox paralog groups are generally separated from each other by 2 rhombomeres. For example, HOXB2 is expressed in rhombomere 3 (r3) and caudally while HOXB3 is expressed in r5 and caudally. Exceptions exist, however, as HOXA1, HOXA2, and HOXB1 do not follow the rule and HOXD1 and HOXC4 are not expressed in rhombomeres. Hox genes within a Hox cluster are expressed colinearly: the gene at the 3' end of the cluster is expressed earliest, and hence most anteriorly, then genes 5' are activated sequentially in the same order as they occur in the cluster.
Activation of expression occurs epigenetically by loss of polycomb repressive complexes and change of bivalent chromatin to active chromatin through, in part, the actions of trithorax family proteins (reviewed in Soshnikova and Duboule 2009). Hox gene expression initiates in the posterior primitive streak that will contribute to extraembryonic mesoderm. Expression then extends anteriorly into the cells that will become the embryo, where expression is first observed in presumptive lateral plate mesoderm and is transmitted to both paraxial mesoderm and neurectoderm formed by gastrulation along the primitive streak (reviewed in Deschamps et al. 1999, Casaca et al. 2014).
Prior to establishment of the rhombomeres, expression of HOXA1 and HOXB1 is initiated near the future site of r3 and caudally by a gradient of retinoic acid (RA). (Mechanisms of retinoic acid signaling are reviewed in Cunningham and Duester 2015.) The RA is generated by the ALDH1A2 (RALDH2) enzyme located in somites flanking the caudal hindbrain and degraded by CYP26 enzymes expressed initially in anterior neural ectoderm of the early gastrula and then throughout most of the hindbrain (reviewed in White and Schilling 2008). HOXA1 with PBX1,2 and MEIS2 directly activate transcription of ALDH1A2 to maintain retinoic acid synthesis in the somitic mesoderm (Vitobello et al. 2011). Differentiation of embryonal carcinoma cells and embryonic stem cells in response to retinoic acid is used to model the process of differentiation in vitro (reviewed in Soprano et al. 2007, Gudas et al. 2013).
HOXA1 appears to set the anterior limit of HOXB1 expression (Barrow et al. 2000). HOXB1 initiates expression of EGR2 (KROX20) in presumptive r3. EGR2 then activates HOXA2 expression in r3 and r5 while HOXB1, together with PBX1 and MEIS:PKNOX1 (MEIS:PREP), activates expression of HOXA2 in r4 and caudal rhombomeres. AP-2 transcription factors maintain expression of HOXA2 in neural crest cells (Maconochie et al. 1999). HOXB1 also activates expression of HOXB2 in r3 and caudal rhombomeres. EGR2 negatively regulates HOXB1 so that by the time rhombomeres appear, HOXB1 is restricted to r4 and HOXA1 is no longer detectable (Barrow et al. 2000). EGR2 and MAFB (Kreisler) then activate HOXA3 and HOXB3 in r5 and caudal rhombomeres. Retinoic acid activates HOXA4, HOXB4, and HOXD4 in r7, the final rhombomere. HOX proteins, in turn, activate expression of genes in combination with other factors, notably members of the TALE family of transcription factors (PBX, PREP, and MEIS, reviewed in Schulte and Frank 2014, Rezsohazy et al. 2015). HOX proteins also participate in non-transcriptional interactions (reviewed in Rezsohazy 2014). In zebrafish, Xenopus, and chicken factors such as Meis3, Fgf3, Fgf8, and vHNF regulate anterior hox genes (reviewed in Schulte and Frank 2014), however less is known about the roles of homologous factors in mammals.
Mutations in HOXA1 in humans have been observed to cause developmental abnormalities located mostly in the head and neck region (Tischfield et al. 2005, Bosley et al. 2008). A missense mutation in HOXA2 causes microtia, hearing impairment, and partially cleft palate (Alasti et al. 2008). A missense mutation in HOXB1 causes a similar phenotype to the Hoxb1 null mutation in mice: bilateral facial palsy, hearing loss, and strabismus (improper alignment of the eyes) (Webb et al. 2012).
References, PMID: 17368312, 16155570, 24115586, 19575673, 25804734, 18394579, 18816852, 20435029, 23973942, 19651303, 18412118, 24529385, 10662633, 22770981, 10068641, 21497760, 19923920, 10668974, 25560970